Text mining of the figure suggests these Homo sapiens genes: LAT, GP6, BTK, LYN, PTK2, RHOG, RASGRP2, SCHIP1, RAC1

Caption: (a) GP6 Signaling Pathway in HS line of Japanese quail. Molecular interactions within the given pathway are shown. Grayed symbols indicate genes containing SNP mutations while white symbols indicate genes that do not contain SNPs but are functionally associated within the pathway. Each symbol represents the given molecule’s function. (b) GP6 Signaling in LS line of Japanese quail. Molecular interactions and symbols within the pathway are the same as described in a.
Paper: Identification of SNPs Associated with Stress Response Traits within High Stress and Low Stress Lines of Japanese Quail. Steven Shumaker, et al. Genes (Basel). 2021 Mar;12(3):405. PMC8000459, F3
Pathway figure: GP6 Signaling Pathway in HS line of Japanese quail
